Organism: Homo sapiens
Assembly: Homodimer

Components:
1. CEBPE (CCAAT/enhancer-binding protein epsilon, UniProt Q15744), 2 copies

Disease: An autosomal recessive disorder characterized by recurrent pyogenic infections, defective neutrophil chemotaxis and bactericidal activity, and lack of neutrophil secondary granule proteins. Neutrophils of affected individuals lack lactoferrin and show abnormal nuclear segmentation, bilobed nuclei, low alkaline phosphatase, and increased number of neutrophil mitochondria and ribosomes [Orphanet:169142].
Evidence: physical interaction evidence used in manual assertion (ECO:0000353); intact:EBI-26586488
References: PMID 28322138, PMID 23661758, PMID 28186491

Complex: bZIP transcription factor complex, CEBPE-CEBPE
Complex Portal accession: CPX-912

Transcription factor complex which binds to a specific DNA consensus sequence to regulate transcription. Required for the terminal differentiation of neutrophils, promyelocyte-myelocyte transition in myeloid differentiation, regulating the expression of neutrophil-specific granule proteins such as lactotransferrin (P02788).

Properties: Dimerization is mediated by the basic leucine-zipper (bZIP) 60-80 amino acid domain, consisting of a highly conserved DNA binding basic region and a more diversified leucine zipper dimerization region. The latter domain adopts an alpha helical structure where leucine, or leucine-like, side chains line up on the same side of the helix and interact with the alpha helix of the leucine zipper of the other family member to enable dimer formation. DNA binding specificity appears to be linked to low-affinity binding sites which guide transcription factors to their cognate target sites.

Gene Ontology: RNA polymerase II transcription regulator complex (GO:0090575); DNA-binding transcription factor activity, RNA polymerase II-specific (GO:0000981); nucleus (GO:0005634); regulation of transcription by RNA polymerase II (GO:0006357); RNA polymerase II transcription regulatory region sequence-specific DNA binding (GO:0000977)